Kinetic measurements of one enzymatic reaction
Escherichia coli: enzyme, cysZ (P0A6J3). Source: The Escherichia coli CysZ is a pH dependent sulfate transporter that can be inhibited by sulfite (PMID 24657232).
  forward direction

Reaction: Cysteine + Sulfate transporter <-> Protein-Cysteine complex (SABIO-RK)